RHEA:77059: 3-methylcyclopentanamine + NADP(+) + H2O = 3-methylcyclopentanone + NH4(+) + NADPH + H(+)

Left side:
- 3-methylcyclopentanamine [3-methylcyclopentanaminium]: CHEBI:195513; formula C6H14N, charge 1; SMILES CC1CCC([NH3+])C1
- NADP(+) [NADP(3−)]: CHEBI:58349; formula C21H25N7O17P3, charge -3; SMILES NC(=O)c1ccc[n+]([C@@H]2O[C@H](COP(=O)([O-])OP(=O)([O-])OC[C@H]3O[C@@H](n4cnc5c(N)ncnc54)[C@H](OP(=O)([O-])[O-])[C@@H]3O)[C@@H](O)[C@H]2O)c1
- H2O [water]: CHEBI:15377; formula H2O, charge 0; SMILES O
Right side:
- 3-methylcyclopentanone: CHEBI:195512; formula C6H10O, charge 0; SMILES CC1CCC(=O)C1
- NH4(+) [ammonium]: CHEBI:28938; formula H4N, charge 1; SMILES [NH4+]
- NADPH [NADPH(4−)]: CHEBI:57783; formula C21H26N7O17P3, charge -4; SMILES NC(=O)C1=CN([C@@H]2O[C@H](COP(=O)([O-])OP(=O)([O-])OC[C@H]3O[C@@H](n4cnc5c(N)ncnc54)[C@H](OP(=O)([O-])[O-])[C@@H]3O)[C@@H](O)[C@H]2O)C=CC1
- H(+) [hydron]: CHEBI:15378; formula H, charge 1; SMILES [H+]
Reaction SMILES (left to right): CC1CCC([NH3+])C1.NC(=O)C1=CC=C[N+]([C@@H]2O[C@H](COP(=O)([O-])OP(=O)([O-])OC[C@H]3O[C@@H](N4C=NC5=C4N=CN=C5N)[C@H](OP(=O)([O-])[O-])[C@@H]3O)[C@@H](O)[C@H]2O)=C1.[H]O[H]>>CC1CCC(=O)C1.[H][N+]([H])([H])[H].NC(=O)C1=CN([C@@H]2O[C@H](COP(=O)([O-])OP(=O)([O-])OC[C@H]3O[C@@H](N4C=NC5=C4N=CN=C5N)[C@H](OP(=O)([O-])[O-])[C@@H]3O)[C@@H](O)[C@H]2O)C=CC1.[H+]
Status: approved, chemically balanced.
Comment: Published in: Mayol, O., Bastard, K., Beloti, L., Frese, A., Turkenburg, J.P., Petit, J.L., Mariage, A., Debard, A., Pellouin, V., Perret, A., de Berardinis, V., Zaparucha, A., Grogan, G. and Vergne-Vaxelaire, C. A family of native amine dehydrogenases for the asymmetric reductive amination of ketones. Nature Catalysis 2 (2019) 324–333. DOI:10.1038/s41929-019-0249-z
